Pathway: malonyl-CoA biosynthesis
Organism: Klebsiella pneumoniae subsp. pneumoniae (strain ATCC 700721 / MGH 78578)

Class: Lipid metabolism

Sub-pathway: malonyl-CoA from acetyl-CoA
Step 1 of 1: Acetyl-coenzyme A carboxylase carboxyl transferase subunit alpha, gene accA (KPN78578_01970), UniProt A6T4Y7, EC 2.1.3.15
  N(6)-carboxybiotinyl-L-lysyl-[protein] + acetyl-CoA = N(6)-biotinyl-L-lysyl-[protein] + malonyl-CoA [RHEA:54728]
  Location: Cytoplasm
  Function: Component of the acetyl coenzyme A carboxylase (ACC) complex. First, biotin carboxylase catalyzes the carboxylation of biotin on its carrier protein (BCCP) and then the CO(2) group is transferred by the carboxyltransferase to acetyl-CoA to form malonyl-CoA.
  Evidence for the pathway: by sequence model
Step 1 of 1: Acetyl-coenzyme A carboxylase carboxyl transferase subunit beta, gene accD (KPN78578_26620), UniProt A6TC02, EC 2.1.3.15
  N(6)-carboxybiotinyl-L-lysyl-[protein] + acetyl-CoA = N(6)-biotinyl-L-lysyl-[protein] + malonyl-CoA [RHEA:54728]
  Cofactors: Zn(2+)
  Location: Cytoplasm
  Function: Component of the acetyl coenzyme A carboxylase (ACC) complex. Biotin carboxylase (BC) catalyzes the carboxylation of biotin on its carrier protein (BCCP) and then the CO(2) group is transferred by the transcarboxylase to acetyl-CoA to form malonyl-CoA.
  Evidence for the pathway: by sequence model
